Reaction: indol-3-ylmethylisothiocyanate-[gamma-Glu-Cys} (MNXM1100437) + glycine (MNXM29) = indol-3-ylmethylisothiocyanate-glutathione (MNXM11862) + H2O (WATER)
Mass and charge balanced.
Compounds:
- indol-3-ylmethylisothiocyanate-[gamma-Glu-Cys} (MNXM1100437; metacycM:CPD-21172), C18H21N4O5S2, charge -1, SMILES [NH3+][C@@H](CCC(=O)N[C@@H](CSC(=S)NCC1=CNC2=C1C=CC=C2)C(=O)[O-])C(=O)[O-]
- glycine (MNXM29; chebi:57305), C2H5NO2, charge 0, SMILES [NH3+]CC(=O)[O-]
- indol-3-ylmethylisothiocyanate-glutathione (MNXM11862; metacycM:CPDQT-434), C20H24N5O6S2, charge -1, SMILES [NH3+][C@@H](CCC(=O)N[C@@H](CSC(=S)NCC1=CNC2=C1C=CC=C2)C(=O)NCC(=O)[O-])C(=O)[O-]
- H2O (WATER; mnx:WATER), H2O, charge 0, SMILES [H]O[H]

The same reaction in each source database:
- MetaCyc: indol-3-ylmethylisothiocyanate-glutathione + H2O => indol-3-ylmethylisothiocyanate-[gamma-Glu-Cys} + glycine
- ModelSEED: H2O + indol-3-ylmethylisothiocyanate-glutathione = Glycine + indol-3-ylmethylisothiocyanate-[gamma-Glu-Cys}

Names: glutathione-S-conjugate glycine hydrolase
EC numbers: 3.4.17.25 (glutathione-S-conjugate glycine hydrolase)
Source identifiers: MetaCyc RXN-19576, ModelSEED rxn41942
MetaNetX MNXR164380
